One subsystem of OptFlux repository model iTO977, a genome-scale metabolic model of Saccharomyces cerevisiae S288C: 72 reactions and 19 genes.

1. Very long-chain fatty acyl-CoA synthetase
   ATP_C10H16N5O13P3 + coenzyme A_C21H36N7O16P3S + stearic acid_C18H36O2 => diphosphate_H4O7P2 + AMP_C10H14N5O7P + octadecanoyl-CoA_C39H70N7O17P3S  (peroxisome)
   Genes: FAT1 [YBR041W]

2. Very long-chain fatty acyl-CoA synthetase
   ATP_C10H16N5O13P3 + coenzyme A_C21H36N7O16P3S + hexadecanoyl-9-ene acid => diphosphate_H4O7P2 + AMP_C10H14N5O7P + hexadecanoyl-9-ene-CoA  (peroxisome)
   Genes: FAT1 [YBR041W]

3. Very long-chain fatty acyl-CoA synthetase
   ATP_C10H16N5O13P3 + coenzyme A_C21H36N7O16P3S + oleic acid_C18H34O2 => diphosphate_H4O7P2 + AMP_C10H14N5O7P + octadecanoyl-9-ene-CoA  (peroxisome)
   Genes: FAT1 [YBR041W]

4. Very long-chain fatty acyl-CoA synthetase
   ATP_C10H16N5O13P3 + coenzyme A_C21H36N7O16P3S + tetradecanoyl-9-ene acid => diphosphate_H4O7P2 + AMP_C10H14N5O7P + tetradecanoyl-9-ene-CoA  (peroxisome)
   Genes: FAT1 [YBR041W]

5. Very long-chain fatty acyl-CoA synthetase
   ATP_C10H16N5O13P3 + coenzyme A_C21H36N7O16P3S + C24 acid => diphosphate_H4O7P2 + AMP_C10H14N5O7P + C24-CoA  (peroxisome)
   Genes: FAT1 [YBR041W]

6. Very long-chain fatty acyl-CoA synthetase
   ATP_C10H16N5O13P3 + coenzyme A_C21H36N7O16P3S + C26 acid => diphosphate_H4O7P2 + AMP_C10H14N5O7P + C26-CoA  (peroxisome)
   Genes: FAT1 [YBR041W]

7. Very long-chain fatty acyl-CoA synthetase
   palmitic acid_C16H32O2 + ATP_C10H16N5O13P3 + coenzyme A_C21H36N7O16P3S => diphosphate_H4O7P2 + AMP_C10H14N5O7P + palmitoyl-CoA_C37H66N7O17P3S  (peroxisome)
   Genes: FAT1 [YBR041W]

8. Long-chain-fatty-acid--CoA ligase 2,, EC 6.2.1.3
   ATP_C10H16N5O13P3 + coenzyme A_C21H36N7O16P3S + decanoic acid_C10H20O2 => diphosphate_H4O7P2 + AMP_C10H14N5O7P + decanoyl-CoA_C31H54N7O17P3S  (peroxisome)
   Genes: FAA2 [YER015W]

9. Long-chain-fatty-acid--CoA ligase 2, EC 6.2.1.3
   ATP_C10H16N5O13P3 + lauric acid_C12H24O2 + coenzyme A_C21H36N7O16P3S => diphosphate_H4O7P2 + AMP_C10H14N5O7P + lauroyl-CoA_C33H58N7O17P3S  (peroxisome)
   Genes: FAA2 [YER015W]

10. Acetyl-CoA acetyltransferase, EC 2.3.1.9
   2 acetyl-CoA_C23H38N7O17P3S <=> coenzyme A_C21H36N7O16P3S + acetoacetyl-CoA_C25H40N7O18P3S  (cytoplasm)
   Genes: ERG10 [YPL028W]

11. Long-chain-fatty-acid--CoA ligase 3, EC 6.2.1.3
   coenzyme A_C21H36N7O16P3S + stearic acid_C18H36O2 + ATP_C10H16N5O13P3 => diphosphate_H4O7P2 + AMP_C10H14N5O7P + octadecanoyl-CoA_C39H70N7O17P3S  (cytoplasm)
   Genes: FAA3 [YIL009W] or FAA4 [YMR246W]

12. Model-specific reaction, pools acyl-CoAs
   0.18873 palmitoyl-CoA_C37H66N7O17P3S + 0.053571 myristoyl-CoA_C35H62N7O17P3S + 0.47654 hexadecanoyl-9-ene-CoA + 0.02997 lauroyl-CoA_C33H58N7O17P3S + 0.031552 decanoyl-CoA_C31H54N7O17P3S + 0.018042 tetradecanoyl-9-ene-CoA + 0.12368 octadecanoyl-9-ene-CoA + 0.077912 octadecanoyl-CoA_C39H70N7O17P3S => acyl acids + coenzyme A_C21H36N7O16P3S  (cytoplasm)

13. Long-chain-fatty-acid--CoA ligase 1, EC 6.2.1.3
   palmitic acid_C16H32O2 + coenzyme A_C21H36N7O16P3S + ATP_C10H16N5O13P3 => palmitoyl-CoA_C37H66N7O17P3S + diphosphate_H4O7P2 + AMP_C10H14N5O7P  (cytoplasm)
   Genes: (FAA3 [YIL009W] or FAA4 [YMR246W]) or FAA1 [YOR317W]

14. Model-specific reaction, pools acyl-CoAs
   0.15423 palmitoyl-CoA_C37H66N7O17P3S + 0.019114 myristoyl-CoA_C35H62N7O17P3S + 0.60495 hexadecanoyl-9-ene-CoA + 0.008277 lauroyl-CoA_C33H58N7O17P3S + 0.00829 decanoyl-CoA_C31H54N7O17P3S + 0.005707 tetradecanoyl-9-ene-CoA + 0.1619 octadecanoyl-9-ene-CoA + 0.037531 octadecanoyl-CoA_C39H70N7O17P3S => acyl CoAs  (cytoplasm)

15. Elongation of fatty acids protein 2
   palmitoyl-CoA_C37H66N7O17P3S + malonyl-CoA_C24H38N7O19P3S => CO2_CO2 + coenzyme A_C21H36N7O16P3S + 3-keto-C18-CoA  (cytoplasm)
   Genes: ELO2 [YCR034W] or ELO3 [YLR372W]

16. Microsomal beta-keto-reductase, EC 1.-.-.-
   3-keto-C18-CoA + NADPH_C21H30N7O17P3 => 3-hydroxy-C18-CoA + NADP(+)_C21H28N7O17P3  (cytoplasm)
   Genes: IFA38 [YBR159W]

17. Model-specific reaction, involved in the elongation of fatty acids
   3-hydroxy-C18-CoA => trans-2-C18-CoA  (cytoplasm)
   Genes: PHS1 [YJL097W]

18. Enoyl reductase TSC13, EC 1.3.1.38
   trans-2-C18-CoA + NADPH_C21H30N7O17P3 => NADP(+)_C21H28N7O17P3 + octadecanoyl-CoA_C39H70N7O17P3S  (cytoplasm)
   Genes: TSC13 [YDL015C]

19. Elongation of fatty acids protein 2
   malonyl-CoA_C24H38N7O19P3S + octadecanoyl-CoA_C39H70N7O17P3S => CO2_CO2 + coenzyme A_C21H36N7O16P3S + 3-keto-C20-CoA  (cytoplasm)
   Genes: ELO2 [YCR034W] or ELO3 [YLR372W]

20. Microsomal beta-keto-reductase, EC 1.-.-.-
   3-keto-C20-CoA + NADPH_C21H30N7O17P3 => 3-hydroxy-C20-CoA + NADP(+)_C21H28N7O17P3  (cytoplasm)
   Genes: IFA38 [YBR159W]

21. Model-specific reaction, involved in the elongation of fatty acids
   3-hydroxy-C20-CoA => trans-2-C20-CoA  (cytoplasm)
   Genes: PHS1 [YJL097W]

22. Enoyl reductase TSC13, EC 1.3.1.38
   trans-2-C20-CoA + NADPH_C21H30N7O17P3 => C20-CoA + NADP(+)_C21H28N7O17P3  (cytoplasm)
   Genes: TSC13 [YDL015C]

23. Elongation of fatty acids protein 2
   C20-CoA + malonyl-CoA_C24H38N7O19P3S => CO2_CO2 + coenzyme A_C21H36N7O16P3S + 3-keto-C22-CoA  (cytoplasm)
   Genes: ELO2 [YCR034W] or ELO3 [YLR372W]

24. Microsomal beta-keto-reductase, EC 1.-.-.-
   3-keto-C22-CoA + NADPH_C21H30N7O17P3 => 3-hydroxy-C22-CoA + NADP(+)_C21H28N7O17P3  (cytoplasm)
   Genes: IFA38 [YBR159W]

25. Model-specific reaction, involved in the elongation of fatty acids
   3-hydroxy-C22-CoA => trans-2-C22-CoA  (cytoplasm)
   Genes: PHS1 [YJL097W]

26. Enoyl reductase TSC13, EC 1.3.1.38
   trans-2-C22-CoA + NADPH_C21H30N7O17P3 => C22-CoA + NADP(+)_C21H28N7O17P3  (cytoplasm)
   Genes: TSC13 [YDL015C]

27. Elongation of fatty acids protein 2
   C22-CoA + malonyl-CoA_C24H38N7O19P3S => CO2_CO2 + coenzyme A_C21H36N7O16P3S + 3-keto-C24-CoA  (cytoplasm)
   Genes: ELO2 [YCR034W] or ELO3 [YLR372W]

28. Microsomal beta-keto-reductase, EC 1.-.-.-
   3-keto-C24-CoA + NADPH_C21H30N7O17P3 => 3-hydroxy-C24-CoA + NADP(+)_C21H28N7O17P3  (cytoplasm)
   Genes: IFA38 [YBR159W]

29. Model-specific reaction, involved in the elongation of fatty acids
   3-hydroxy-C24-CoA => trans-2-C24-CoA  (cytoplasm)
   Genes: PHS1 [YJL097W]

30. Enoyl reductase TSC13, EC 1.3.1.38
   trans-2-C24-CoA + NADPH_C21H30N7O17P3 => NADP(+)_C21H28N7O17P3 + C24-CoA  (cytoplasm)
   Genes: TSC13 [YDL015C]

31. Elongation of fatty acids protein 2
   malonyl-CoA_C24H38N7O19P3S + C24-CoA => CO2_CO2 + coenzyme A_C21H36N7O16P3S + 3-keto-C26-CoA  (cytoplasm)
   Genes: ELO2 [YCR034W] or ELO3 [YLR372W]

32. Microsomal beta-keto-reductase, EC 1.-.-.-
   3-keto-C26-CoA + NADPH_C21H30N7O17P3 => NADP(+)_C21H28N7O17P3 + 3-hydroxy-C26-CoA  (cytoplasm)
   Genes: IFA38 [YBR159W]

33. Model-specific reaction, involved in the elongation of fatty acids
   3-hydroxy-C26-CoA => trans-2-C26-CoA  (cytoplasm)
   Genes: PHS1 [YJL097W]

34. Enoyl reductase TSC13, EC 1.3.1.38
   trans-2-C26-CoA + NADPH_C21H30N7O17P3 => NADP(+)_C21H28N7O17P3 + C26-CoA  (cytoplasm)
   Genes: TSC13 [YDL015C]

35. Acetyl-CoA carboxylase, mitochondrial, EC 6.4.1.2
   ATP_C10H16N5O13P3 [mitochondrion] + CO2_CO2 [cytoplasm] + acetyl-CoA_C23H38N7O17P3S [mitochondrion] <=> phosphate_H3O4P [mitochondrion] + malonyl-CoA_C24H38N7O19P3S [mitochondrion] + ADP_C10H15N5O10P2 [mitochondrion]
   Genes: HFA1 [YMR207C]

36. Long-chain-fatty-acid--CoA ligase 1, EC 6.2.1.3
   coenzyme A_C21H36N7O16P3S + lauric acid_C12H24O2 + ATP_C10H16N5O13P3 => diphosphate_H4O7P2 + lauroyl-CoA_C33H58N7O17P3S + AMP_C10H14N5O7P  (cytoplasm)
   Genes: FAA1 [YOR317W]

37. Elongation of fatty acids protein 1
   malonyl-CoA_C24H38N7O19P3S + lauroyl-CoA_C33H58N7O17P3S => CO2_CO2 + coenzyme A_C21H36N7O16P3S + 3-keto-C14-CoA  (cytoplasm)
   Genes: ELO1 [YJL196C]

38. Microsomal beta-keto-reductase, EC 1.-.-.-
   NADPH_C21H30N7O17P3 + 3-keto-C14-CoA => NADP(+)_C21H28N7O17P3 + 3-hydroxy-C14-CoA  (cytoplasm)
   Genes: IFA38 [YBR159W]

39. Model-specific reaction, involved in the elongation of fatty acids
   3-hydroxy-C14-CoA => trans-2-C14-CoA  (cytoplasm)
   Genes: PHS1 [YJL097W]

40. Enoyl reductase TSC13, EC 1.3.1.38
   trans-2-C14-CoA + NADPH_C21H30N7O17P3 => myristoyl-CoA_C35H62N7O17P3S + NADP(+)_C21H28N7O17P3  (cytoplasm)
   Genes: TSC13 [YDL015C]

41. Elongation of fatty acids protein 1
   myristoyl-CoA_C35H62N7O17P3S + malonyl-CoA_C24H38N7O19P3S => CO2_CO2 + coenzyme A_C21H36N7O16P3S + 3-keto-C16-CoA  (cytoplasm)
   Genes: ELO1 [YJL196C]

42. Microsomal beta-keto-reductase, EC 1.-.-.-
   3-keto-C16-CoA + NADPH_C21H30N7O17P3 => NADP(+)_C21H28N7O17P3 + 3-hydroxy-C16-CoA  (cytoplasm)
   Genes: IFA38 [YBR159W]

43. Model-specific reaction, involved in the elongation of fatty acids
   3-hydroxy-C16-CoA => trans-2-C16-CoA  (cytoplasm)
   Genes: PHS1 [YJL097W]

44. Enoyl reductase TSC13, EC 1.3.1.38
   trans-2-C16-CoA + NADPH_C21H30N7O17P3 => palmitoyl-CoA_C37H66N7O17P3S + NADP(+)_C21H28N7O17P3  (cytoplasm)
   Genes: TSC13 [YDL015C]

45. Acyl-CoA desaturase 1, EC 1.14.19.1
   palmitoyl-CoA_C37H66N7O17P3S + oxygen => hexadecanoyl-9-ene-CoA  (cytoplasm)
   Genes: OLE1 [YGL055W]

46. Long-chain-fatty-acid--CoA ligase 1, EC 6.2.1.3
   myristic acid_C14H28O2 + coenzyme A_C21H36N7O16P3S + ATP_C10H16N5O13P3 => myristoyl-CoA_C35H62N7O17P3S + diphosphate_H4O7P2 + AMP_C10H14N5O7P  (cytoplasm)
   Genes: FAA1 [YOR317W]

47. Acyl-CoA desaturase 1, EC 1.14.19.1
   myristoyl-CoA_C35H62N7O17P3S + oxygen => tetradecanoyl-9-ene-CoA  (cytoplasm)
   Genes: OLE1 [YGL055W]

48. Long-chain-fatty-acid--CoA ligase 4, EC 6.2.1.3
   coenzyme A_C21H36N7O16P3S + ATP_C10H16N5O13P3 + hexadecanoyl-9-ene acid => diphosphate_H4O7P2 + hexadecanoyl-9-ene-CoA + AMP_C10H14N5O7P  (cytoplasm)
   Genes: FAA4 [YMR246W]

49. Long-chain-fatty-acid--CoA ligase 4, EC 6.2.1.3
   oleic acid_C18H34O2 + coenzyme A_C21H36N7O16P3S + ATP_C10H16N5O13P3 => diphosphate_H4O7P2 + AMP_C10H14N5O7P + octadecanoyl-9-ene-CoA  (cytoplasm)
   Genes: FAA4 [YMR246W]

50. Long-chain-fatty-acid--CoA ligase 4, EC 6.2.1.3
   coenzyme A_C21H36N7O16P3S + ATP_C10H16N5O13P3 + tetradecanoyl-9-ene acid => diphosphate_H4O7P2 + AMP_C10H14N5O7P + tetradecanoyl-9-ene-CoA  (cytoplasm)
   Genes: FAA4 [YMR246W]

51. Acyl-CoA desaturase 1, EC 1.14.19.1
   oxygen + octadecanoyl-CoA_C39H70N7O17P3S => octadecanoyl-9-ene-CoA  (cytoplasm)
   Genes: OLE1 [YGL055W]

52. Carnitine acetyltransferase, EC 2.3.1.-
   acetyl-CoA_C23H38N7O17P3S + carnitinium_C7H15NO3 => O-acetylcarnitine_C9H17NO4 + coenzyme A_C21H36N7O16P3S  (cytoplasm)
   Genes: YAT2 [YER024W]

53. 3-hydroxyacyl-thioester dehydratase
   3-hydroxyoctadecanoyl-[acp] => trans-octadec-2-enoyl-[acp]  (mitochondrion)
   Genes: HTD2 [YHR067W]

54. Enoyl-[acyl-carrier protein] reductase [NADPH, B-specific], mitochondrial, EC 1.3.1.10
   NADPH_C21H30N7O17P3 + trans-octadec-2-enoyl-[acp] <=> stearoyl-[acp] + NADP(+)_C21H28N7O17P3  (mitochondrion)
   Genes: ETR1 [YBR026C]

55. Enoyl-[acyl-carrier protein] reductase [NADPH, B-specific], mitochondrial, EC 1.3.1.10
   trans-dec-2-enoyl-[acp] + NADPH_C21H30N7O17P3 <=> NADP(+)_C21H28N7O17P3 + decanoyl-[acp]  (mitochondrion)
   Genes: ETR1 [YBR026C]

56. Enoyl-[acyl-carrier protein] reductase [NADPH, B-specific], mitochondrial, EC 1.3.1.10
   trans-dodec-2-enoyl-[acp] + NADPH_C21H30N7O17P3 <=> NADP(+)_C21H28N7O17P3 + dodecanoyl-[acp]  (mitochondrion)
   Genes: ETR1 [YBR026C]

57. Enoyl-[acyl-carrier protein] reductase [NADPH, B-specific], mitochondrial, EC 1.3.1.10
   NADPH_C21H30N7O17P3 + trans-tetradec-2-enoyl-[acp] <=> NADP(+)_C21H28N7O17P3 + tetradecanoyl-[acp]  (mitochondrion)
   Genes: ETR1 [YBR026C]

58. Enoyl-[acyl-carrier protein] reductase [NADPH, B-specific], mitochondrial, EC 1.3.1.10
   trans-hexadec-2-enoyl-[acp] + NADPH_C21H30N7O17P3 <=> hexadecanoyl-[acp] + NADP(+)_C21H28N7O17P3  (mitochondrion)
   Genes: ETR1 [YBR026C]

59. Enoyl-[acyl-carrier protein] reductase [NADPH, B-specific], mitochondrial, EC 1.3.1.10
   trans-but-2-enoyl-[acp] [mitochondrion] + NADPH_C21H30N7O17P3 [mitochondrion] <=> butyryl-[acp] [cytoplasm] + NADP(+)_C21H28N7O17P3 [mitochondrion]
   Genes: ETR1 [YBR026C]

60. Enoyl-[acyl-carrier protein] reductase [NADPH, B-specific], mitochondrial, EC 1.3.1.10
   NADPH_C21H30N7O17P3 + trans-oct-2-enoyl-[acp] <=> NADP(+)_C21H28N7O17P3 + octanoyl-[acp]  (mitochondrion)
   Genes: ETR1 [YBR026C]

61. Enoyl-[acyl-carrier protein] reductase [NADPH, B-specific], mitochondrial, EC 1.3.1.10
   trans-hex-2-enoyl-[acp] + NADPH_C21H30N7O17P3 <=> hexanoyl-[acp] + NADP(+)_C21H28N7O17P3  (mitochondrion)
   Genes: ETR1 [YBR026C]

62. 3-hydroxyacyl-thioester dehydratase
   (R)-3-hydroxybutanoyl-[acp] => trans-but-2-enoyl-[acp]  (mitochondrion)
   Genes: HTD2 [YHR067W]

63. 3-hydroxyacyl-thioester dehydratase
   (R)-3-hydroxyhexanoyl-[acp] => trans-hex-2-enoyl-[acp]  (mitochondrion)
   Genes: HTD2 [YHR067W]

64. 3-hydroxyacyl-thioester dehydratase
   (R)-3-hydroxyoctanoyl-[acp] => trans-oct-2-enoyl-[acp]  (mitochondrion)
   Genes: HTD2 [YHR067W]

65. 3-hydroxyacyl-thioester dehydratase
   (R)-3-hydroxydecanoyl-[acp] => trans-dec-2-enoyl-[acp]  (mitochondrion)
   Genes: HTD2 [YHR067W]

66. 3-hydroxyacyl-thioester dehydratase
   (R)-3-hydroxydodecanoyl-[acp] => trans-dodec-2-enoyl-[acp]  (mitochondrion)
   Genes: HTD2 [YHR067W]

67. 3-hydroxyacyl-thioester dehydratase
   (R)-3-hydroxytetradecanoyl-[acp] => trans-tetradec-2-enoyl-[acp]  (mitochondrion)
   Genes: HTD2 [YHR067W]

68. 3-hydroxyacyl-thioester dehydratase
   (R)-3-hydroxypalmitoyl-[acp] => trans-hexadec-2-enoyl-[acp]  (mitochondrion)
   Genes: HTD2 [YHR067W]

69. Delta(3,5)-Delta(2,4)-dienoyl-CoA isomerase, EC 5.3.3.-
   trans-3-C18-CoA => trans-2-C18-CoA  (peroxisome)
   Genes: ECI1 [YLR284C] or DCI1 [YOR180C]

70. Delta(3,5)-Delta(2,4)-dienoyl-CoA isomerase, EC 5.3.3.-
   trans-3-C16-CoA => trans-2-C16-CoA  (peroxisome)
   Genes: ECI1 [YLR284C] or DCI1 [YOR180C]

71. Delta(3,5)-Delta(2,4)-dienoyl-CoA isomerase, EC 5.3.3.-
   trans-3-5-diene-CoA => trans-2-4-diene-CoA  (peroxisome)
   Genes: DCI1 [YOR180C]

72. Delta(3,5)-Delta(2,4)-dienoyl-CoA isomerase, EC 5.3.3.-
   trans-3-C14-CoA => trans-2-C14-CoA  (peroxisome)
   Genes: ECI1 [YLR284C] or DCI1 [YOR180C]

Subsystem: Fatty acid biosynthesis